# interleukin
Organism: Homo sapiens
Source: Baccin2019, subclass

Members (31):
IL10, IL11, IL12A, IL12B, IL13, IL15, IL16, IL17A, IL17B, IL17F, IL18, IL19, IL1A, IL1B, IL1F10, IL1RN, IL2, IL20, IL21, IL22, IL23A, IL25, IL27, IL31, IL33, IL34, IL4, IL5, IL6, IL7, IL9